Carnosine
Rattus norvegicus, Comparative Toxicogenomics Database, MeSH D002336

Carnosine results in increased expression of protein:
- Carns1, Cndp1 (PMID 30485136)
- Fos (PMID 17628717)
- Hspa1b (PMID 16984587)

Carnosine results in increased expression of mRNA:
- Carns1, Cndp1, Slc15a4 (PMID 30485136)

Carnosine results in decreased expression of mRNA:
- Slc31a1, Sp1 (PMID 30485136)

Carnosine results in decreased expression of protein:
- Slc31a1 (PMID 30485136)

Interactions in context:
- Carnosine inhibits the reaction [Sodium Nitrite results in increased expression of AKT1 protein] (PMID 28266762)
- Carnosine inhibits the reaction [Sodium Nitrite results in increased expression of BAX mRNA] (PMID 28833918)
- Carnosine inhibits the reaction [Sodium Nitrite results in increased expression of BAX protein] (PMID 28266762)
- Carnosine inhibits the reaction [Sodium Nitrite results in decreased expression of BCL2 protein] (PMID 28266762)
- Carnosine inhibits the reaction [Sodium Nitrite results in increased activity of CASP3 protein] (PMID 28833918)
- Carnosine inhibits the reaction [Sodium Nitrite results in increased expression of CRP protein] (PMID 28266762, 28833918)
- Carnosine inhibits the reaction [Sodium Nitrite results in increased activity of GPT protein] (PMID 28833918)
- Carnosine inhibits the reaction [Sodium Nitrite results in increased expression of HIF1A protein] (PMID 28266762)
- Carnosine inhibits the reaction [Sodium Nitrite results in increased expression of IL6 protein] (PMID 28266762)
- Carnosine inhibits the reaction [Sodium Nitrite results in decreased expression of NFKBIA mRNA] (PMID 28833918)
- Carnosine inhibits the reaction [Sodium Nitrite results in increased expression of SMAD2 protein] (PMID 28266762)
- Carnosine inhibits the reaction [Sodium Nitrite results in increased expression of TGFB1 protein] (PMID 28266762)
- Carnosine inhibits the reaction [Sodium Nitrite results in increased expression of TNF protein] (PMID 28266762)
- Carnosine inhibits the reaction [Sodium Nitrite results in increased expression of VEGFA protein] (PMID 28266762)

Effects on cell and tissue processes:
- [Aconitine affects carnosine metabolic process] which results in increased abundance of Carnosine, in Heart (PMID 33236894)
- Carnosine inhibits the reaction [Acrolein results in increased cell death], in Liver, Cell Line, Tumor (PMID 28119953)
- Carnosine affects cellular copper ion homeostasis, in Neurons, Cell Line, Tumor (PMID 30485136)
- Carnosine inhibits the reaction [Sodium Nitrite results in decreased hemoglobin biosynthetic process], in Blood (PMID 28266762)
- Carnosine inhibits the reaction [Sodium Nitrite results in decreased hemoglobin biosynthetic process], in Serum (PMID 28833918)
- Carnosine inhibits the reaction [Sodium Nitrite results in increased leukocyte migration involved in inflammatory response], in Lung (PMID 28266762)
- [acetosulfame affects metabolic process] which results in increased abundance of Carnosine, in Feces (PMID 35588986)
